DCLK1 (doublecortin-like kinase 1)
Signalling relations curated in SPIKE. Organism: Homo sapiens.

- Interacts with: FBLN2 (IP) [PMID 16713569]